Tripelennamine H1-Antihistamine Action
Source: PathBank, through Pathway Commons. Organism: Homo sapiens.
These relations were computed from reaction records, so a cited paper may support only one of the underlying steps.

Binary relations derived from the pathway's reactions:
- histamine affects HRH1 [PMID 2419744, 11238657, 12147327, 16354729, 18360087, 23333628].
- 1-phosphatidyl-1D-myo-inositol 4,5-bisphosphate is consumed under control of PLCB1 [PMID 11672421, 11752597, 15219998, 15343367, 17376402].
- 1-phosphatidyl-1D-myo-inositol 4,5-bisphosphate is used to produce 1D-myo-inositol 1,4,5-trisphosphate [PMID 7486687, 10579907, 11399424, 11672421, 11752597, 13678960 and 5 more]; 1,2-diacyl-sn-glycerol.
- PLCB1 controls production of 1D-myo-inositol 1,4,5-trisphosphate [PMID 1319997, 1328213, 1708307, 2558572, 3144974, 7683662 and 35 more]; 1,2-diacyl-sn-glycerol [PMID 1333955, 1374290, 1376928, 1599430, 1644792, 1705565 and 20 more].
- ITPR1 controls transport of the chemical calcium(2+) [PMID 1693919, 11413485, 12471263, 15545263, 16920709, 17429043 and 5 more].
- Found in complexes with one another: GNAQ, GNB1, GNG2, HRH1 [PMID 7972043, 9238069, 10518015, 15004227, 15782186, 16099817 and 3 more].
- GNAQ interacts with PLCB1 [PMID 11753430, 12193606, 16754659].
- NFKB1 interacts with PRKCB.

Genes (8): GNAQ, GNB1, GNG2, HRH1, ITPR1, NFKB1, PLCB1, PRKCB
Small molecules (5): 1,2-diacyl-sn-glycerol; 1-phosphatidyl-1D-myo-inositol 4,5-bisphosphate; 1D-myo-inositol 1,4,5-trisphosphate; calcium(2+); histamine